Reaction: Dolichyl beta-D-glucosyl phosphate, human uterine homolog + 10 H2O = Dolichol phosphate, human uterine homolog + 10 D-glucose
Not balanced or not checked.
Compounds:
- Dolichyl beta-D-glucosyl phosphate, human uterine homolog (MNXM1103973; biggM:dolglcp_U), C31H55O9P, charge 0, SMILES CC(C)=CCC/C(C)=C/CC/C(C)=C/CC/C(C)=C\CCC(C)CCOP(=O)(O)O[C@@H]1O[C@H](CO)[C@@H](O)[C@H](O)[C@H]1O
- H2O (WATER; mnx:WATER), H2O, charge 0, SMILES [H]O[H]
- Dolichol phosphate, human uterine homolog (MNXM1107956; biggM:dolp_U), C25H43O4P, charge -2, SMILES CC(C)=CCC/C(C)=C/CC/C(C)=C/CC/C(C)=C\CCC(C)CCOP(=O)([O-])[O-]
- D-glucose (MNXM1364061; chebi:4167), C6H12O6, charge 0, SMILES OC[C@H]1OC(O)[C@H](O)[C@@H](O)[C@@H]1O

The same reaction in each source database:
- BiGG: H+ + 0.1 Dolichol phosphate, human uterine homolog + D-Glucose = H2O H2O + 0.1 Dolichyl beta-D-glucosyl phosphate, human uterine homolog

Names: Dolichyl-beta-D-glucosyl-phosphate dolichylphosphohydrolase (uterus)

Source identifiers: BiGG DOLGPP_Uer
MetaNetX MNXR142798
